Pathway figure: Schematic diagram showing the neuroanatomy of the kisspeptin-GnRH pathway and the relationship between KNDy neurones and GnRH neurones in humans and rodents
Paper: The kisspeptin-GnRH pathway in human reproductive health and disease. Karolina Skorupskaite, et al. Hum Reprod Update. 2014 Jul;20(4):485-500. PMC4063702, F1

Caption: Schematic diagram showing the neuroanatomy of the kisspeptin-GnRH pathway and the relationship between KNDy neurones and GnRH neurones in humans and rodents. Kisspeptin signals directly to the GnRH neurones, which express kisspeptin receptor. The location of kisspeptin neurone populations within the hypothalamus is species specific, residing within the anteroventral periventricular nucleus (AVPV) and the arcuate nucleus in rodents, and within the preoptic area (POA) and the infundibular nucleus in humans. Kisspeptin neurones in the infundibular (humans)/arcuate (rodents) nucleus co-express neurokinin B and dynorphin (KNDy neurones), which via neurokinin B receptor and kappa opioid peptide receptor autosynaptically regulate pulsatile kisspeptin secretion, with neurokinin B being stimulatory and dynorphin inhibitory. Negative (red) and positive (green) sex steroid feedback is mediated via distinct kisspeptin populations in rodents, via the AVPV and the arcuate nucleus, respectively. In humans KNDy neurones in the infundibular nucleus relay both negative (red) and positive (green) feedback. The role of the POA kisspeptin population in mediating sex steroid feedback in humans is incompletely explored. ME, median eminence; +, stimulatory; −, inhibitory; ERα, estrogen receptor alpha; PR, progesterone receptor; Kiss1/KiSS1, kisspeptin; NKB, neurokinin B; Dyn, dynorphin.
